Reaction: 2-butyloctan-1-ol + H(+) + sulfate = 2-butyloctyl sulfate + H2O
Mass and charge balanced.

The same reaction in each source database:
- KEGG: 2-Butyloctyl sulfate + H2O <=> 2-Butyloctan-1-ol + Sulfate
- MetaCyc: 2-butyloctyl sulfate + H2O => 2-butyl-1-octanol + sulfate + H+
- Rhea: 2-butyloctyl sulfate + H2O = 2-butyloctan-1-ol + sulfate + H(+)

Names: branched primary-alkyl sulfate ester sulfohydrolase; branched primary-alkylsulfatase
EC numbers: 3.1.6.22 (branched primary-alkylsulfatase)
Source identifiers: KEGG R12798, MetaCyc RXN-20156, Rhea 68464
MetaNetX MNXR164624
